Pathway figure: Scheme for potential mechanisms underlying the protective action of IMP against alcoholic fatty liver
Paper: Imipramine blocks ethanol-induced ASMase activation, ceramide generation, and PP2A activation, and ameliorates hepatic steatosis in ethanol-fed mice. Suthat Liangpunsakul, et al. Am J Physiol Gastrointest Liver Physiol. 2012 Mar 1;302(5):G515-G523. PMC3311438, F7
Automatic matches of the figure's words to Homo sapiens gene names (unchecked): KCNK3, MAPK10, MAPK8, RPS6KB2, MAPK9, IRS1, RPS6KB1

Caption: Scheme for potential mechanisms underlying the protective action of IMP against alcoholic fatty liver. Our study suggests that the activation of ASMase and generation of ceramide in response to E feeding may underlie several effects of E, such as development of steatosis, glucose intolerance, impaired insulin signaling, and activation of stress kinases. Treatment with IMP inhibited the activity of ASMase, reduced hepatic ceramide content, and inhibited the activity of PP2A. IMP reversed several effects of E on the Akt and insulin signaling pathway, presumably from its effect on PP2A. The levels of p-p38 and p-JNK, but not p-ERK, were reduced by treatment with IMP. Further studies are needed to further determine the mechanism of IMP on these stress kinases and on the possibility that ceramide activates sterol regulatory element binding protein (SREBP)-1 in the liver of alcohol-fed mice. Ask1, apoptosis signal-regulating kinase-1.
